benzo(b)fluorene
organism not stated, Comparative Toxicogenomics Database, MeSH C041512

Benzo(b)fluorene results in decreased activity of protein:
- PGR (PMID 22120849)

Interactions in context:
- benzo(b)fluorene binds to and results in increased activity of AHR protein (PMID 22120849)
- benzo(b)fluorene inhibits the reaction [Hydroxytestosterones results in increased activity of AHR protein] (PMID 22120849)
